Protoporphyrin-IX biosynthesis in Opitutus terrae (strain DSM 11246 / JCM 15787 / PB90-1)

Class: Porphyrin-containing compound metabolism

Sub-pathway: 5-aminolevulinate from L-glutamyl-tRNA(Glu)
Step 2 of 2: Glutamate-1-semialdehyde 2,1-aminomutase, gene hemL (Oter_3547), UniProt B1ZVF7, EC 5.4.3.8
  (S)-4-amino-5-oxopentanoate = 5-aminolevulinate [RHEA:14265]
  Cofactors: pyridoxal 5'-phosphate
  Location: Cytoplasm
  Evidence for the pathway: by sequence model
